Signed pathway graph from Reactome. Organism: Homo sapiens.

ATP activates or gives rise to (+) L-Glutamine; phosphate; ADP; PPi; L-Asparagine; L-Glutamate; AMP
DPN activates or gives rise to (+) NH4+; 2-Oxoglutarate; H+; NADH
H2O activates or gives rise to (+) NH4+; L-Glutamate
TPNH activates or gives rise to (+) TPN; L-Glutamate
aspartate aminotransferase, cytoplasmic, holoenzyme activates or gives rise to (+) 2-Oxoglutarate; Oxaloacetate
aspartate aminotransferase, mitochondrial, holoenzyme activates or gives rise to (+) Oxaloacetate; L-Aspartate
glutamate dehydrogenase 1, homohexamer activates or gives rise to (+) NADH; L-Glutamate
ASNS activates or gives rise to (+) AMP
GDP activates or gives rise to (+) NADH
GLS activates or gives rise to (+) NH4+
GLS2 activates or gives rise to (+) L-Glutamate
GTP activates or gives rise to (+) L-Glutamate
glutamine synthetase homooctamer activates or gives rise to (+) ADP
H+ activates or gives rise to (+) TPN; L-Glutamate
L-Aspartate activates or gives rise to (+) PPi; L-Asparagine; AMP; L-Glutamate; Oxaloacetate
Oxaloacetate activates or gives rise to (+) 2-Oxoglutarate; L-Aspartate
2-Oxoglutarate activates or gives rise to (+) TPN; L-Glutamate; Oxaloacetate
L-Glutamate activates or gives rise to (+) NH4+; H+; NADH; L-Glutamine; phosphate; ADP; 2-Oxoglutarate; L-Aspartate
L-Glutamine activates or gives rise to (+) PPi; L-Asparagine; AMP; NH4+; L-Glutamate
NH4+ activates or gives rise to (+) L-Glutamine; phosphate; ADP; TPN; L-Glutamate
ADP activates or gives rise to (+) NADH

Genes (3): ASNS, GLS, GLS2

Pathway: Aspartate, asparagine, glutamate, and glutamine metabolism